L-histidine biosynthesis in Thermoanaerobacter pseudethanolicus (strain ATCC 33223 / 39E) (Clostridium thermohydrosulfuricum)

Class: Amino-acid biosynthesis

Sub-pathway: L-histidine from 5-phospho-alpha-D-ribose 1-diphosphate
Step 1 of 9: ATP phosphoribosyltransferase, gene hisG (Teth39_0515), UniProt B0K733, EC 2.4.2.17
  1-(5-phospho-beta-D-ribosyl)-ATP + diphosphate = 5-phospho-alpha-D-ribose 1-diphosphate + ATP [RHEA:18473]
  Location: Cytoplasm
  Evidence for the pathway: by sequence model
Step 1 of 9: ATP phosphoribosyltransferase regulatory subunit, gene hisZ (Teth39_0514), UniProt B0K732
  Location: Cytoplasm
  Function: Required for the first step of histidine biosynthesis. May allow the feedback regulation of ATP phosphoribosyltransferase activity by histidine.
  Evidence for the pathway: by sequence model
Step 2 of 9: Histidine biosynthesis bifunctional protein HisIE, gene hisI, UniProt Q9RPQ3, EC 3.5.4.19, 3.6.1.31
  1-(5-phospho-beta-D-ribosyl)-ATP + H2O = 1-(5-phospho-beta-D-ribosyl)-5'-AMP + diphosphate + H(+) [RHEA:22828]
  1-(5-phospho-beta-D-ribosyl)-5'-AMP + H2O = 1-(5-phospho-beta-D-ribosyl)-5-[(5-phospho-beta-D-ribosylamino)methylideneamino]imidazole-4-carboxamide [RHEA:20049]
  Location: Cytoplasm
Step 3 of 9: Histidine biosynthesis bifunctional protein HisIE, gene hisI, UniProt Q9RPQ3, EC 3.5.4.19, 3.6.1.31
  1-(5-phospho-beta-D-ribosyl)-ATP + H2O = 1-(5-phospho-beta-D-ribosyl)-5'-AMP + diphosphate + H(+) [RHEA:22828]
  1-(5-phospho-beta-D-ribosyl)-5'-AMP + H2O = 1-(5-phospho-beta-D-ribosyl)-5-[(5-phospho-beta-D-ribosylamino)methylideneamino]imidazole-4-carboxamide [RHEA:20049]
  Location: Cytoplasm
Step 4 of 9: 1-(5-phosphoribosyl)-5-[(5-phosphoribosylamino)methylideneamino] imidazole-4-carboxamide isomerase, gene hisA, UniProt Q9RPQ5, EC 5.3.1.16
  1-(5-phospho-beta-D-ribosyl)-5-[(5-phospho-beta-D-ribosylamino)methylideneamino]imidazole-4-carboxamide = 5-[(5-phospho-1-deoxy-D-ribulos-1-ylimino)methylamino]-1-(5-phospho-beta-D-ribosyl)imidazole-4-carboxamide [RHEA:15469]
  Location: Cytoplasm
Step 5 of 9: Imidazole glycerol phosphate synthase subunit HisF, gene hisF, UniProt Q9RPQ4, EC 4.3.2.10
  5-[(5-phospho-1-deoxy-D-ribulos-1-ylimino)methylamino]-1-(5-phospho-beta-D-ribosyl)imidazole-4-carboxamide + L-glutamine = D-erythro-1-(imidazol-4-yl)glycerol 3-phosphate + 5-amino-1-(5-phospho-beta-D-ribosyl)imidazole-4-carboxamide + L-glutamate + H(+) [RHEA:24793]
  Location: Cytoplasm
Step 6 of 9: Imidazoleglycerol-phosphate dehydratase, gene hisB (Teth39_0518), UniProt B0K736, EC 4.2.1.19
  D-erythro-1-(imidazol-4-yl)glycerol 3-phosphate = 3-(imidazol-4-yl)-2-oxopropyl phosphate + H2O [RHEA:11040]
  Location: Cytoplasm
  Evidence for the pathway: by sequence model
Step 7 of 9: Histidinol-phosphate aminotransferase, gene hisC (Teth39_0517), UniProt B0K735, EC 2.6.1.9
  L-histidinol phosphate + 2-oxoglutarate = 3-(imidazol-4-yl)-2-oxopropyl phosphate + L-glutamate [RHEA:23744]
  Cofactors: pyridoxal 5'-phosphate
  Evidence for the pathway: by sequence model
